RHEA:36055: pterin deaminase

Enzyme classification: EC 3.5.4.11, pterin deaminase
Equation: a 2-amino-4-hydroxypteridine + H2O + H(+) = a 2,4-dihydroxypteridine + NH4(+)
Participants:
- a 2-amino-4-hydroxypteridine [2-amino-4-hydroxypteridine]: CHEBI:73184; formula C6H3N5OR2, charge 0; SMILES *c1nc2nc(N)nc(O)c2nc1*
- H2O [water]: CHEBI:15377; formula H2O, charge 0; SMILES O
- H(+) [hydron]: CHEBI:15378; formula H, charge 1; SMILES [H+]
- a 2,4-dihydroxypteridine [2,4-dihydroxypteridine]: CHEBI:73186; formula C6H2N4O2R2, charge 0; SMILES *c1nc2nc(O)nc(O)c2nc1*
- NH4(+) [ammonium]: CHEBI:28938; formula H4N, charge 1; SMILES [NH4+]
Reaction SMILES (left to right): *C1=C(*)N=C2C(O)=NC(N)=NC2=N1.[H]O[H].[H+]>>*C1=NC2=C(N=C1*)C(O)=NC(O)=N2.[H][N+]([H])([H])[H]
Status: approved, chemically balanced.
Gene Ontology function: GO:0050228 pterin deaminase activity
Cross-references: MetaCyc PTERIN-DEAMINASE-RXN
General form of 1 reaction(s):
- 2-amino-4-hydroxypteridine + H2O + H(+) = 2,4-dihydroxypteridine + NH4(+) (RHEA:11904)

Enzymes curated in Swiss-Prot (2 proteins, 2 organisms):
- Rhizobium rhizogenes (strain K84 / ATCC BAA-868) (Agrobacterium radiobacter): codAch2, Pterin deaminase (B9J8S0; experimental; PMID:23256477)
- Unknown prokaryotic organism: Isoxanthopterin deaminase (P0CI72; experimental; PMID:20415463)

Literature: PMID:23256477, PMID:13654299
